# mycinamicin III 3''-O-methyltransferase
KEGG ortholog K21539
Symbol: mycF
EC: 2.1.1.237

## Reactions catalysed
* Mycinamicin III + S-Adenosyl-L-methionine <=> Mycinamicin IV + S-Adenosyl-L-homocysteine (R09823)

## Pathways
* Biosynthesis of 12-, 14- and 16-membered macrolides (map00522)
* Metabolic pathways (map01100)
* Biosynthesis of secondary metabolites (map01110)

## Modules
* Mycinamicin biosynthesis, malonyl-CoA + methylmalonyl-CoA => protomycinolide IV => mycinamicin II (M00934)

## Functional classification
* KEGG Orthology (KO) > Brite Hierarchies > Protein families: metabolism > Polyketide biosynthesis proteins
* Enzymes > 2. Transferases > 2.1  Transferring one-carbon groups > 2.1.1  Methyltransferases > 2.1.1.237  mycinamicin III 3''-O-methyltransferase
* Polyketide biosynthesis proteins > Polyketide tailoring proteins > Methylase

## References
* Li S et al. Functional analysis of MycE and MycF, two O-methyltransferases involved in the biosynthesis of mycinamicin macrolide antibiotics. Chembiochem 10:1297-301 (2009) doi:10.1002/cbic.200900088
